Caption: Schematic diagram of the molecular mechanism underlying the promoting roles of the expression of CSE on the progression of breast cancer. CSE, cystathionine-γ-lyase; VEGF, vascular endothelial growth factor; PI3K, phosphatidylinositol 3-kinase; Akt, protein kinase B; FAK, focal adhesion kinase; Ras, rat sarcoma; Raf, rapidly accelerated fibrosarcoma; ERK, extracellular signal-regulated protein kinase.
Paper: Cystathionine-γ-lyase promotes the metastasis of breast cancer via the VEGF signaling pathway. Lupeng Wang, et al. Int J Oncol. 2019 Aug;55(2):473-487. PMC6615928, F10
Pathway figure: Molecular mechanism underlying the promoting roles of the expression of CSE on the progression of breast cancer
